hypothetical protein (PA0919)

Organism: Pseudomonas aeruginosa PAO1
Location: Outer Membrane Vesicle
General function: phospholipid homeostasis
Specific function: hydrolase activity

Gene Ontology:
Function: hydrolase activity
Process: phospholipid homeostasis